Transcription factor: ESRRA (estrogen related receptor alpha)
Organism: Homo sapiens
Source: OmniPath curated transcription factor targets

Targets, with the resources that list them (78):
- ACY1 (aminoacylase 1): ENCODE-proximal
- AHR (aryl hydrocarbon receptor): CollecTRI, DoRothEA, TRRUST; PMID 10620335
- AJUBA (ajuba LIM protein): ENCODE-proximal
- ANKRD30BL (ankyrin repeat domain 30B like): ENCODE-proximal
- AP5S1 (adaptor related protein complex 5 subunit sigma 1): ENCODE-proximal
- ATP5F1D (ATP synthase F1 subunit delta): ENCODE-proximal
- BCL2L2 (BCL2 like 2): ENCODE-proximal
- CABLES2 (Cdk5 and Abl enzyme substrate 2): ENCODE-proximal
- CST3 (cystatin C): ENCODE-proximal
- CTSA (cathepsin A): ENCODE-proximal
- CYP19A1 (cytochrome P450 family 19 subfamily A member 1): CollecTRI, DoRothEA, DoRothEA-A, ExTRI, HTRI, HTRIdb, NTNU.Curated, SIGNOR, TRRUST; PMID 10493499, 11850205, 11973645, 15955695, 19800002, 20351196, 23340254, 9865725
- DAP3 (death associated protein 3): ARACNe-GTEx, CollecTRI, DoRothEA, ExTRI, NTNU.Curated, TRRUST; PMID 19536094
- DCAF11 (DDB1 and CUL4 associated factor 11): ENCODE-proximal
- DHRS1 (dehydrogenase/reductase 1): ENCODE-proximal
- DHRS2 (dehydrogenase/reductase 2): ENCODE-proximal
- DYNC1H1 (dynein cytoplasmic 1 heavy chain 1): ENCODE-distal
- EMC9 (ER membrane protein complex subunit 9): ENCODE-proximal
- ESRRA (estrogen related receptor alpha): CollecTRI, DoRothEA, ENCODE-proximal, ExTRI, HOCOMOCO, HTRI, HTRIdb, NTNU.Curated; PMID 14978033, 17157980
- FASTKD5 (FASTK mitochondrial RNA regulator 5): ENCODE-proximal
- FITM1 (fat storage inducing transmembrane protein 1): ENCODE-proximal
- GMPR2 (guanosine monophosphate reductase 2): ENCODE-proximal
- GPT (glutamic--pyruvic transaminase): ENCODE-proximal
- IPO4 (importin 4): ENCODE-proximal
- KHNYN (KH and NYN domain containing): ENCODE-proximal
- LIME1 (Lck interacting transmembrane adaptor 1): ENCODE-proximal
- LRPPRC (leucine rich pentatricopeptide repeat containing): ENCODE-distal
- MIDN (midnolin): ENCODE-proximal
- MTRNR2L1 (MT-RNR2 like 1 (pseudogene)): ENCODE-proximal
- NBPF1 (NBPF member 1): ENCODE-proximal
- NEDD8 (NEDD8 ubiquitin like modifier): ENCODE-proximal
- NEURL2 (neuralized E3 ubiquitin protein ligase 2): ENCODE-proximal
- NFKBIA (NFKB inhibitor alpha): ENCODE-proximal
- NIPSNAP1 (nipsnap homolog 1): ENCODE-proximal
- NOP9 (NOP9 nucleolar protein): ENCODE-proximal
- NR2F1 (nuclear receptor subfamily 2 group F member 1): CollecTRI, DoRothEA, SIGNOR, TRRUST; PMID 15955695
- NR2F6 (nuclear receptor subfamily 2 group F member 6): ARACNe-GTEx, CollecTRI, DoRothEA, SIGNOR, TRRUST; PMID 15955695
- NRIP1 (nuclear receptor interacting protein 1): CollecTRI, DoRothEA, ExTRI, NTNU.Curated, TRRUST; PMID 16923809
- NRSN2 (neurensin 2): ENCODE-proximal
- PCK2 (phosphoenolpyruvate carboxykinase 2, mitochondrial): CollecTRI, ENCODE-proximal, NTNU.Curated; PMID 16267049
- PCYT2 (phosphate cytidylyltransferase 2, ethanolamine): ENCODE-proximal
- PDRG1 (p53 and DNA damage regulated 1): ENCODE-proximal
- PMF1 (polyamine modulated factor 1): ENCODE-proximal
- PNN (pinin, desmosome associated protein): ENCODE-proximal
- PNRC1 (proline rich nuclear receptor coactivator 1): CollecTRI, DoRothEA, TRRUST; PMID 10894149
- PPIA (peptidylprolyl isomerase A): ENCODE-proximal
- PPP1R3E (protein phosphatase 1 regulatory subunit 3E): ENCODE-proximal
- PRKCB (protein kinase C beta): ENCODE-distal
- PSMA7 (proteasome 20S subunit alpha 7): ENCODE-proximal
- PSME1 (proteasome activator subunit 1): ENCODE-proximal
- PSME2 (proteasome activator subunit 2): ENCODE-proximal
- RAB17 (RAB17, member RAS oncogene family): ENCODE-proximal
- RABGGTA (Rab geranylgeranyltransferase subunit alpha): ENCODE-proximal
- RNF208 (ring finger protein 208): CollecTRI, SIGNOR; PMID 31862882
- RNF31 (ring finger protein 31): ENCODE-proximal
- SAMSN1 (SAM domain, SH3 domain and nuclear localization signals 1): ENCODE-distal
- SLC17A9 (solute carrier family 17 member 9): ENCODE-proximal
- SLC25A6 (solute carrier family 25 member 6): ENCODE-proximal
- SLC2A4RG (SLC2A4 regulator): ENCODE-proximal
- SLC33A2 (solute carrier family 33 member 2): ENCODE-proximal
- SLC7A5P2 (solute carrier family 7 member 5 pseudogene 2): ENCODE-proximal
- SNAI1 (snail family transcriptional repressor 1): CollecTRI, DoRothEA, SIGNOR, TRRUST; PMID 15955695
- SNAI2 (snail family transcriptional repressor 2): CollecTRI, DoRothEA, SIGNOR, TRRUST; PMID 15955695
- SOCS1 (suppressor of cytokine signaling 1): ENCODE-proximal
- SOX18 (SRY-box transcription factor 18): ENCODE-proximal
- SRXN1 (sulfiredoxin 1): ENCODE-proximal
- SS18L1 (SS18L1 subunit of BAF chromatin remodeling complex): ENCODE-proximal
- TCEA2 (transcription elongation factor A2): ENCODE-proximal
- TFF1 (trefoil factor 1): CollecTRI, DoRothEA, ExTRI, HTRI, HTRIdb, NTNU.Curated; PMID 16024613, 19462000
- THTPA (thiamine triphosphatase): ENCODE-proximal
- TINF2 (TERF1 interacting nuclear factor 2): ENCODE-proximal
- TKT (transketolase): ENCODE-proximal
- TM9SF1 (transmembrane 9 superfamily member 1): ENCODE-proximal
- TP53INP2 (tumor protein p53 inducible nuclear protein 2): ENCODE-proximal
- TPRN (taperin): ENCODE-proximal
- TRIM47 (tripartite motif containing 47): ENCODE-proximal
- UBOX5 (U-box domain containing 5): ENCODE-proximal
- UCKL1 (uridine-cytidine kinase 1 like 1): ENCODE-proximal
- USP20 (ubiquitin specific peptidase 20): ENCODE-distal
